Lyve1 (MGI:MGI:2136348)
Organism: Mus musculus
Type: Gene Ontology causal activity model

Annotated activities:
- Lyve1 has hyaluronic acid binding [PMID 11278811]
- Lyve1 acts causally upstream of or within glycosaminoglycan catabolic process [PMID 11278811]
- Lyve1 has transmembrane signaling receptor activity [PMID 11278811]
Other statements:
- Lyve1 (located in cell periphery) [PMID 16455951]
- Lyve1 (located in plasma membrane) [PMID 11278811]